Pathway: L-proline biosynthesis
Organism: Burkholderia orbicola (strain AU 1054)

Class: Amino-acid biosynthesis

Sub-pathway: L-glutamate 5-semialdehyde from L-glutamate
Step 1 of 2: Glutamate 5-kinase, gene proB (Bcen_0102), UniProt Q1BZD9, EC 2.7.2.11
  L-glutamate + ATP = L-glutamyl 5-phosphate + ADP [RHEA:14877]
  Location: Cytoplasm
  Function: Catalyzes the transfer of a phosphate group to glutamate to form L-glutamate 5-phosphate.
  Evidence for the pathway: by sequence model
Step 2 of 2: Gamma-glutamyl phosphate reductase, gene proA (Bcen_0174), UniProt Q1BZ67, EC 1.2.1.41
  L-glutamate 5-semialdehyde + phosphate + NADP(+) = L-glutamyl 5-phosphate + NADPH + H(+) [RHEA:19541]
  Location: Cytoplasm
  Function: Catalyzes the NADPH-dependent reduction of L-glutamate 5-phosphate into L-glutamate 5-semialdehyde and phosphate. The product spontaneously undergoes cyclization to form 1-pyrroline-5-carboxylate.
  Evidence for the pathway: by sequence model
